ABCA10 (Homo sapiens): relations recorded in Comparative Toxicogenomics Database
This database curates links between chemicals and genes. Its gene-to-gene pairs are inferred by rule, often only because both genes are linked to the same chemical, so the cited papers may not show a direct effect.

ABCA10 is affected by 2,2',5,5'-tetrachlorobiphenyl [PMID 36804509]; CGP 52608 [PMID 28238834]; Docetaxel [PMID 19944135]; Licochalcone B [PMID 33647349]; N-Nitrosopyrrolidine [PMID 32234424]; aflatoxin B1 [PMID 32234424]; benzo[a]pyrene [PMID 27901495, 32234424]; bisphenol A [PMID 31715268]; dioxygen [PMID 26516004]; hydroquinone O-beta-D-glucopyranoside [PMID 17103032]; sodium arsenite [PMID 29319823]; testosterone [PMID 33359661].
ABCA10 is in a complex with RORA.